CCND1: innate immunity interactions
Curated in InnateDB. Organism: Homo sapiens.

CCND1 interacts with CDK4 (physical association). affinity chromatography technology, PMID 18537972; affinity chromatography technology, PMID 9837900; affinity chromatography technology, PMID 10908655; affinity chromatography technology, PMID 9372967; affinity chromatography technology, PMID 10580009; affinity chromatography technology, PMID 8259215; affinity chromatography technology, PMID 20837141; affinity chromatography technology, PMID 17205132; affinity chromatography technology, PMID 11360184; affinity chromatography technology, PMID 12036906; affinity chromatography technology, PMID 16985050; affinity chromatography technology, PMID 8978686; affinity chromatography technology, PMID 8867812; affinity chromatography technology, PMID 9178893; affinity chromatography technology, PMID 8662825; affinity chromatography technology, PMID 19470470; proximity ligation assay, PMID 25241761; affinity chromatography technology, PMID 23718855; affinity chromatography technology, PMID 23707388; two hybrid, PMID 25416956
CCND1 interacts with CDKN1A (physical association). coimmunoprecipitation, PMID 8242751; affinity chromatography technology, PMID 15695403; affinity chromatography technology, PMID 17556661; affinity chromatography technology, PMID 12383116; affinity chromatography technology, PMID 8662825; two hybrid, PMID 21516116; affinity chromatography technology, PMID 23443559; two hybrid, PMID 25416956
CCND1 interacts with CDKN1B (physical association). affinity chromatography technology, PMID 15695403; affinity chromatography technology, PMID 19556892; affinity chromatography technology, PMID 12036906; affinity chromatography technology, PMID 8978686; affinity chromatography technology, PMID 9311993; affinity chromatography technology, PMID 17254966; two hybrid, PMID 25416956
CCND1 interacts with CUL1 (physical association). coimmunoprecipitation, keratinocyte, keratinocyte cell line, PMID 9736735; affinity chromatography technology, PMID 17205132; affinity chromatography technology, PMID 17081987; affinity chromatography technology, PMID 18650423; affinity chromatography technology, PMID 9736735
CCND1 interacts with ELAVL1 (physical association; CCND1 rna). coimmunoprecipitation, epithelial cell, osteosarcoma cell line, PMID 19114552; anti bait coimmunoprecipitation, epithelial cell, cervical cancer cell line, PMID 19322201
CCND1 interacts with NFKB2 (physical association; CCND1 dna). chromatin immunoprecipitation assays, epithelial cell, osteosarcoma cell line, PMID 16990795
CCND1 interacts with ZBTB17 (physical association; CCND1 dna). electrophoretic mobility shift assay, PMID 9312026
CCND1 physically interacts with ERCC3 (physical interaction; CCND1 dna). chromatin immunoprecipitation assays, epithelial cell, cervical cancer cell line, PMID 15893730; cross-linking study, PMID 15893730
CCND1 physically interacts with HDAC1 (physical interaction; CCND1 dna). chromatin immunoprecipitation assays, epithelial cell, colorectal cancer cell line, PMID 17146436
CCND1 physically interacts with HIST3H3 (physical interaction; CCND1 dna). chromatin immunoprecipitation assays, epithelial cell, breast adenocarcinoma cell line, PMID 15808510
CCND1 physically interacts with JUN (physical interaction; CCND1 dna). chromatin immunoprecipitation assays, epithelial cell, colorectal cancer cell line, PMID 17146436
CCND1 physically interacts with NCOA3 (physical interaction; CCND1 dna). chromatin immunoprecipitation assays, epithelial cell, breast adenocarcinoma cell line, PMID 15808510; cross-linking study, PMID 15808510
CCND1 physically interacts with POU2F1 (physical interaction; CCND1 dna). electrophoretic mobility supershift assay, megakaryocytic leukemia cell line, PMID 14645506; affinity chromatography technology, megakaryocytic leukemia cell line, PMID 14645506
CCND1 physically interacts with STAT1 (physical interaction; CCND1 dna). electrophoretic mobility supershift assay, megakaryocytic leukemia cell line, PMID 14645506
CHUK interacts with CCND1 (physical association; CCND1 dna). chromatin immunoprecipitation assays, epithelial cell, breast adenocarcinoma cell line, PMID 15808510; cross-linking study, PMID 15808510
CREBBP physically interacts with CCND1 (physical interaction; CCND1 dna). chromatin immunoprecipitation assays, epithelial cell, breast adenocarcinoma cell line, PMID 15808510; cross-linking study, PMID 15808510
CTNNB1 physically interacts with CCND1 (physical interaction; CCND1 dna). chromatin immunoprecipitation assays, epithelial cell, colonic cancer cell line, PMID 17344318; electrophoretic mobility supershift assay, epithelial cell, colorectal cancer cell line, PMID 17146436; chromatin immunoprecipitation assays, epithelial cell, colorectal cancer cell line, PMID 17146436; cross-linking study, PMID 15592430
CTNNB1 physically interacts with CCND1 (physical interaction; CCND1 dna). coimmunoprecipitation, kidney cell line, PMID 17208333
Complex of 4 interactors (physical association; CCND1 dna). coimmunoprecipitation, epithelial cell, breast adenocarcinoma cell line, PMID 15808510
DLX3 interacts with CCND1 (physical association; CCND1 dna). chromatin immunoprecipitation assay, epidermal cell, foreskin keratinocyte cell line, PMID 28186503
EGFR interacts with CCND1 (physical association; CCND1 dna). chromatin immunoprecipitation assay, epithelial cell, breast adenocarcinoma cell line, PMID 15950906
ELAVL1 interacts with CCND1 (transcriptional regulation; CCND1 dna). coimmunoprecipitation, epithelial cell, cervical cancer cell line, PMID 15257295
ESR1 interacts with CCND1 (physical association; CCND1 dna). chromatin immunoprecipitation assays, epithelial cell, breast adenocarcinoma cell line, PMID 15808510; cross-linking study, PMID 15808510
FOS physically interacts with CCND1 (physical interaction; CCND1 dna). chromatin immunoprecipitation assays, epithelial cell, colorectal cancer cell line, PMID 17146436
HNRNPD interacts with CCND1 (transcriptional regulation; CCND1 dna). coimmunoprecipitation, epithelial cell, cervical cancer cell line, PMID 15257295
JUNB physically interacts with CCND1 (physical interaction; CCND1 dna). chromatin immunoprecipitation assays, epithelial cell, colorectal cancer cell line, PMID 17146436
JUND physically interacts with CCND1 (physical interaction; CCND1 dna). chromatin immunoprecipitation assays, epithelial cell, colorectal cancer cell line, PMID 17146436
RELA interacts with CCND1 (physical association; CCND1 dna). unspecified method, PMID 12151312; unspecified method, PMID 18174238; chromatin immunoprecipitation assay, epithelial cell, osteosarcoma cell line, PMID 21131967
SLC30A9 physically interacts with CCND1 (physical interaction; CCND1 dna). chromatin immunoprecipitation assays, epithelial cell, colonic cancer cell, PMID 17344318
STAT3 interacts with CCND1 (physical association; CCND1 dna). chromatin immunoprecipitation assay, epithelial cell, breast adenocarcinoma cell line, PMID 15950906; chromatin immunoprecipitation assay, glioblastoma cell line, PMID 15805299
STAT5A physically interacts with CCND1 (physical interaction; CCND1 dna). affinity chromatography technology, megakaryocytic leukemia cell line, PMID 14645506
STAT5B physically interacts with CCND1 (physical interaction; CCND1 dna). electrophoretic mobility supershift assay, megakaryocytic leukemia cell line, PMID 14645506; affinity chromatography technology, megakaryocytic leukemia cell line, PMID 14645506
TCF4 physically interacts with CCND1 (physical interaction; CCND1 dna). chromatin immunoprecipitation assays, epithelial cell, colorectal cancer cell line, PMID 17146436